A 68930
Rattus norvegicus, Comparative Toxicogenomics Database, MeSH C065380

A 68930 results in increased expression of mRNA:
- Fos (PMID 14960337)

A 68930 affects the secretion of protein:
- Sst (PMID 17961553)

Interactions in context:
- A 68930 binds to and results in increased activity of DRD1 protein (PMID 14960337)
- [A 68930 binds to and results in increased activity of DRD1 protein] which affects the susceptibility to Amphetamine (PMID 14960337)
- A 68930 binds to and results in increased activity of DRD5 protein (PMID 14960337)
- [A 68930 binds to and results in increased activity of DRD5 protein] which affects the susceptibility to Amphetamine (PMID 14960337)
- SCH 23390 inhibits the reaction [A 68930 results in increased expression of FOS mRNA] (PMID 14960337)

Effects on cell and tissue processes:
- A 68930 affects neuronal signal transduction, in Prefrontal Cortex, Pyramidal Cells (PMID 23468085)
- SCH 23390 inhibits the reaction [A 68930 affects neuronal signal transduction], in Prefrontal Cortex, Pyramidal Cells (PMID 23468085)
- A 68930 affects respiratory system process, in Brain Stem (PMID 19218099)
- A 68930 affects respiratory system process, in Medulla Oblongata (PMID 19082424)
- SCH 23390 inhibits the reaction [A 68930 affects respiratory system process], in Medulla Oblongata (PMID 19082424)
